SBML model, repository dilawar/drawsbml: Glucose metabolism (part 2 of 3)

Organism: Homo sapiens
Annotated as: Reactome R-HSA-70326, GO:0006006

Glucose is the major form in which dietary sugars are made available to cells of the human body. Its breakdown is a major source of energy for all cells, and is essential for the brain and red blood cells. Glucose utilization begins with its uptake by cells and conversion to glucose 6-phosphate, which cannot traverse the cell membrane. Fates open to cytosolic glucose 6-phosphate include glycolysis to yield pyruvate, glycogen synthesis, and the pentose phosphate pathway. In some tissues, notably the liver and kidney, glucose 6-phosphate can be synthesized from pyruvate by the pathway of gluconeogenesis.

- GCK1:GKRP complex [nucleoplasm] [nucleoplasm]: symbol species_170804; Reactome R-HSA-170804; UniProt Q14397 GCKR; UniProt P35557 GCK; Reactome R-MMU-170804; Reactome R-RNO-170804. Derived from a Reactome Complex. Here is Reactomes nested structure for this complex: (Q14397, P35557). Reactome uses a nested structure for complexes, which cannot be fully represented in SBML Level 3 Version 1 core
- AMP [cytosol] [cytosol]: symbol species_76577; CHEBI:16027; Reactome R-ALL-76577. Derived from a Reactome SimpleEntity. This is a small compound
- SLC25A10 [mitochondrial inner membrane] [mitochondrial inner membrane]: symbol species_372848; UniProt Q9UBX3 SLC25A10; Reactome R-HSA-372848; Reactome R-MMU-372848; Reactome R-RNO-372848; Reactome R-CFA-372848; Reactome R-BTA-372848; Reactome R-SSC-372848; Reactome R-DRE-372848. Derived from a Reactome EntityWithAccessionedSequence. This is a protein
- 3PG [cytosol] [cytosol]: symbol species_29728; CHEBI:58272; Reactome R-ALL-29728. Derived from a Reactome SimpleEntity. This is a small compound
- PP2A-ABdeltaC complex [cytosol] [cytosol]: symbol species_165961; Reactome R-HSA-165961; UniProt P30153 PPP2R1A; UniProt P30154 PPP2R1B; UniProt P62714 PPP2CB; UniProt P67775 PPP2CA; UniProt Q14738 PPP2R5D; Reactome R-MMU-165961; Reactome R-RNO-165961. Derived from a Reactome Complex. Here is Reactomes nested structure for this complex: (P30153, P30154, P62714, P67775, Q14738). Reactome uses a nested structure for complexes, which cannot be fully represented in SBML Level 3 Version 1 core
- PYR [cytosol] [cytosol]: symbol species_29398; CHEBI:15361; Reactome R-ALL-29398. Derived from a Reactome SimpleEntity. This is a small compound
- Pi [endoplasmic reticulum lumen] [endoplasmic reticulum lumen]: symbol species_113551; CHEBI:43474; Reactome R-ALL-113551. Derived from a Reactome SimpleEntity. This is a small compound
- GCK [cytosol] [cytosol]: symbol species_450094; UniProt P35557 GCK; Reactome R-HSA-450094; Reactome R-MMU-450094; Reactome R-RNO-450094; Reactome R-DRE-450094; Reactome R-GGA-450094; Reactome R-DME-450094; Reactome R-DME-450094-2. Derived from a Reactome EntityWithAccessionedSequence. This is a protein
- GCK1:GKRP complex [cytosol] [cytosol]: symbol species_170827; Reactome R-HSA-170827; UniProt Q14397 GCKR; UniProt P35557 GCK; Reactome R-MMU-170827; Reactome R-RNO-170827. Derived from a Reactome Complex. Here is Reactomes nested structure for this complex: (Q14397, P35557). Reactome uses a nested structure for complexes, which cannot be fully represented in SBML Level 3 Version 1 core
- TPI1 dimer [cytosol] [cytosol]: symbol species_70452; Reactome R-HSA-70452; UniProt P60174 TPI1; Reactome R-MMU-70452; Reactome R-RNO-70452; Reactome R-BTA-70452; Reactome R-DRE-70452; Reactome R-XTR-70452; Reactome R-GGA-70452. Derived from a Reactome Complex. Here is Reactomes nested structure for this complex: (2xP60174). Reactome uses a nested structure for complexes, which cannot be fully represented in SBML Level 3 Version 1 core
- GDP [mitochondrial matrix] [mitochondrial matrix]: symbol species_113525; CHEBI:17552; Reactome R-ALL-113525. Derived from a Reactome SimpleEntity. This is a small compound
- F1,6PP [cytosol] [cytosol]: symbol species_30014; CHEBI:32966; Reactome R-ALL-30014. Derived from a Reactome SimpleEntity. This is a small compound
- GDP [cytosol] [cytosol]: symbol species_29420; CHEBI:17552; Reactome R-ALL-29420. Derived from a Reactome SimpleEntity. This is a small compound
- CIT [cytosol] [cytosol]: symbol species_76190; CHEBI:30769; Reactome R-ALL-76190. Derived from a Reactome SimpleEntity. This is a small compound
- PCK1 [cytosol] [cytosol]: symbol species_70495; UniProt P35558 PCK1; Reactome R-HSA-70495; Reactome R-MMU-9623317; Reactome R-RNO-70495; Reactome R-CFA-70495; Reactome R-SSC-70495; Reactome R-DRE-70495; Reactome R-XTR-70495. Derived from a Reactome EntityWithAccessionedSequence. This is a protein
- 1,3BPG [cytosol] [cytosol]: symbol species_29800; CHEBI:57604; Reactome R-ALL-29800. Derived from a Reactome SimpleEntity. This is a small compound
- G6PC2 [endoplasmic reticulum membrane] [endoplasmic reticulum membrane]: symbol species_981603; UniProt Q9NQR9 G6PC2; Reactome R-HSA-981603; Reactome R-MMU-981603; Reactome R-CFA-981603; Reactome R-BTA-981603; Reactome R-SSC-981603; Reactome R-GGA-981603; Reactome R-DME-981603. Derived from a Reactome EntityWithAccessionedSequence. This is a protein
- Glc [nucleoplasm] [nucleoplasm]: symbol species_170829; CHEBI:17925; Reactome R-ALL-170829. Derived from a Reactome SimpleEntity. This is a small compound
- PYR [mitochondrial matrix] [mitochondrial matrix]: symbol species_113557; CHEBI:15361; Reactome R-ALL-113557. Derived from a Reactome SimpleEntity. This is a small compound
- 2PG [cytosol] [cytosol]: symbol species_30485; CHEBI:58289; Reactome R-ALL-30485. Derived from a Reactome SimpleEntity. This is a small compound
- Sor6P [cytosol] [cytosol]: symbol species_170724; CHEBI:17044; Reactome R-ALL-170724. Derived from a Reactome SimpleEntity. This is a small compound
- D-Fructose 2,6-bisphosphate [cytosol] [cytosol]: symbol species_30533; CHEBI:28602; Reactome R-ALL-30533. Derived from a Reactome SimpleEntity. This is a small compound
- ADP [mitochondrial matrix] [mitochondrial matrix]: symbol species_113581; CHEBI:456216; Reactome R-ALL-113581. Derived from a Reactome SimpleEntity. This is a small compound
- PGP:Mg2+ dimer [cytosol] [cytosol]: symbol species_8955798; Reactome R-HSA-8955798; CHEBI:18420; UniProt A6NDG6 PGP. Derived from a Reactome Complex. Here is Reactomes nested structure for this complex: (2x18420, 2xA6NDG6). Reactome uses a nested structure for complexes, which cannot be fully represented in SBML Level 3 Version 1 core
- PKA catalytic subunit [cytosol] [cytosol]: symbol species_111920; Reactome R-HSA-111920; UniProt P17612 PRKACA; UniProt P22694 PRKACB; UniProt P22612 PRKACG; Reactome R-MMU-163507; Reactome R-RNO-111920; Reactome R-CFA-111920; Reactome R-DRE-111920. Derived from a Reactome DefinedSet. This is a list of alternative entities, any of which can perform the given function
- G6PC [endoplasmic reticulum membrane] [endoplasmic reticulum membrane]: symbol species_71823; UniProt P35575 G6PC1; Reactome R-HSA-71823; Reactome R-MMU-9623271; Reactome R-RNO-71823; Reactome R-CFA-71823; Reactome R-BTA-71823; Reactome R-SSC-71823; Reactome R-DRE-71823. Derived from a Reactome EntityWithAccessionedSequence. This is a protein

Reactions
1. phosphoenolpyruvate [mitochondrial matrix] + citrate [cytosol] => phosphoenolpyruvate [cytosol] + citrate [mitochondrial matrix]: CIT [cytosol] [cytosol] + PEP [mitochondrial matrix] [mitochondrial matrix] => CIT [mitochondrial matrix] [mitochondrial matrix] + PEP [cytosol] [cytosol]
   catalyst: SLC25A1 [mitochondrial inner membrane] [mitochondrial inner membrane]
   Reactome R-HSA-372449, GO:0015142, PMID 9254007, PMID 8666394, PMID 4719206, PMID 11946196, PMID 11945784
   SLC25A1, in the inner mitochondrial membrane, mediates the exchange of cytosolic citrate for mitochondrial phosphoenolpyruvate. The exchange is physiologically irreversible because of the potential of the inner mitochondrial membrane. The gene encoding human SLC25A1 has been cloned and its expression pattern has been characterized (Heisterkamp et al. 1995; Iacobazzi et al. 1997), but the biochemical details of the transport process are inferred from those worked out for the well-characterized rat system (Robinson 1971; Soling et al. 1971; Kleineke et al. 1973).
2. 2-Phospho-D-glycerate <=> 3-Phospho-D-glycerate: 2PG [cytosol] [cytosol] => 3PG [cytosol] [cytosol]
   catalyst: PGAM dimers [cytosol] [cytosol]
   Reactome R-HSA-71445, GO:0004619, EC 5.4.2.1, PMID 15710582, PMID 8447317
   Cytosolic phosphoglycerate mutase dimer catalyzes the reversible isomerisation of 2- and 3-phosphoglycerate. There are two isoforms of this enzyme, PGAM1 (isoform B) and PGAM2 (isoform M). In the body, erythrocytes express only PGAM1, while skeletal muscle expresses only PGAM2. Other tissues express both isoforms (Repiso et al. 2005; Tsujino et al. 1993).
3. Cytosolic glucose 6-phosphate is exchanged for orthophosphate from the endoplasmic reticulum lumen by SLC37A4: Pi [endoplasmic reticulum lumen] [endoplasmic reticulum lumen] + G6P [cytosol] [cytosol] => Pi [cytosol] [cytosol] + G6P [endoplasmic reticulum lumen] [endoplasmic reticulum lumen]
   catalyst: SLC37A4 [endoplasmic reticulum membrane] [endoplasmic reticulum membrane]
   Reactome R-HSA-198513, GO:0061513, PMID 18337460, PMID 9428641, PMID 9758626
   The SLC37A4 transport protein in the endoplasmic reticulum membrane mediates the exchange of cytosolic glucose-6-phosphate and orthophosphate from the endoplasmic reticulum lumen. Defects in this transporter are associated with glycogen storage disease type Ib (Gerin et al. 1997; Chen et al. 2008; Veiga-da-Cunha et al. 1998).
4. SLC37A1, SLC37A2 exchange G6P for Pi across the endoplasmic reticulum membrane: Pi [endoplasmic reticulum lumen] [endoplasmic reticulum lumen] + G6P [cytosol] [cytosol] => Pi [cytosol] [cytosol] + G6P [endoplasmic reticulum lumen] [endoplasmic reticulum lumen]
   catalyst: SLC37A1,2 [endoplasmic reticulum membrane] [endoplasmic reticulum membrane]
   Reactome R-HSA-3257122, GO:0015760, GO:0061513, PMID 21949678, PMID 23506893
   The SLC37A1 and SLC37A2 transport proteins mediate the exchange of glucose-6-phosphate and orthophosphate across lipid bilayer membranes in vitro, and both proteins are located in the endoplasmic reticulum membrane. Their physiological function, however, is unknown (Pan et al. 2011; Chou et al. 2013).
5. glucokinase (GCK1) + glucokinase regulatory protein (GKRP) <=> GCK1:GKRP complex: GCK [cytosol] [cytosol] + GCKR [cytosol] [cytosol] => GCK1:GKRP complex [cytosol] [cytosol]
   stimulators: Sor6P [cytosol] [cytosol], Fru(6)P [cytosol] [cytosol]
   inhibitor: Fru 1-P [cytosol] [cytosol]
   Reactome R-HSA-170824, PMID 14627435
   Glucokinase (GCK1) reversibly binds glucokinase regulatory protein (GKRP) to form an inactive complex. Binding is stimulated by fructose 6-phosphate and sorbitol 6-phosphate (hence high concentrations of these molecules tend to reduce GCK1 activity) and inhibited by fructose 1-phosphate (hence a high concentration of this molecule tends to increase GCK1 activity) (Brocklehurst et al. 2004).
6. dihydroxyacetone phosphate <=> D-glyceraldehyde 3-phosphate: DHAP [cytosol] [cytosol] => GA3P [cytosol] [cytosol]
   catalyst: TPI1 dimer [cytosol] [cytosol]
   Reactome R-HSA-70454, GO:0004807, EC 5.3.1.1, PMID 6434534, PMID 16511037
   Cytosolic triose phosphate isomerase catalyzes the freely reversible interconversion of dihydroxyacetone phosphate and glyceraldehyde 3-phosphate (Lu et al. 1984). The active form of the enzyme is a homodimer (Kinoshita et al. 2005).
7. HK1,2,3,GCK phosphorylate Glc to form G6P: ATP [cytosol] [cytosol] + Glc [cytosol] [cytosol] => G6P [cytosol] [cytosol] + H+ [cytosol] [cytosol] + ADP [cytosol] [cytosol]
   catalyst: glucokinase and hexokinases [cytosol] [cytosol]
   Reactome R-HSA-70420, GO:0004340, EC 2.7.1.2, PMID 9493266, PMID 8786021, PMID 7150652, PMID 8325892, PMID 1871135, PMID 11780755
   Cytosolic glucokinase and the three isoforms of hexokinase catalyze the irreversible reaction of glucose and ATP to form glucose 6 phosphate and ADP. In the body glucokinase is found only in hepatocytes and pancreatic beta cells. Glucokinase and the hexokinase enzymes differ in that glucokinase has a higher Km than the hexokinases and is less readily inhibited by the reaction product. As a result, glucokinase should be inactive in the fasting state when glucose concentrations are low but in the fed state should have an activity proportional to glucose concentration. These features are thought to enable efficient glucose uptake and retention in the liver, and to function as a sensor of glucose concentration coupled to insulin release in pancreatic beta cells (Thorens 2001). Glucokinase muta
8. D-glyceraldehyde 3-phosphate <=> dihydroxyacetone phosphate: GA3P [cytosol] [cytosol] => DHAP [cytosol] [cytosol]
   catalyst: TPI1 dimer [cytosol] [cytosol]
   Reactome R-HSA-70481, GO:0004807, EC 5.3.1.1, PMID 8571957, PMID 6434534
   The reversible conversion of glyceraldehyde-3-phosphate to dihydroxyacetone phosphate is catalyzed by cytosolic triose phosphate isomerase (Watanabe et al. 1996; Lu et al. 1984).
9. Phosphoenolpyruvate + H2O <=> 2-Phospho-D-glycerate: H2O [cytosol] [cytosol] + PEP [cytosol] [cytosol] => 2PG [cytosol] [cytosol]
   catalyst: enolase dimer [cytosol] [cytosol]
   Reactome R-HSA-70494, GO:0004634, EC 4.2.1.11, PMID 11506403, PMID 3208766, PMID 3529090, PMID 2462567, PMID 7689884
   Cytosolic enolase dimer catalyzes the reversible reaction of phosphoenolpyruvate and water to form 2-phosphoglycerate. Three enolase isozymes have been purified and biochemically characterized. The alpha isoform is widely expressed (Giallongo et al. 1986). The beta isoform is expressed in muscle. Evidence for its function in vivo in humans comes from studies of a patient in whom a point mutation in the gene encoding the enzyme was associated specifically with reduced enolase activity in muscle extracts, and with other symptoms consistent with a defect in glycolysis (Comi et al. 2001). The gamma isoform of human enolase is normally expressed in neural tissue. It is not known to have distinctive biochemical functions, but is of possible clinical interest as a marker of some types of neuroend
10. Fructose 2,6-bisphosphate is hydrolyzed to form fructose-6-phosphate and orthophosphate: D-Fructose 2,6-bisphosphate [cytosol] [cytosol] + H2O [cytosol] [cytosol] => Pi [cytosol] [cytosol] + Fru(6)P [cytosol] [cytosol]
   catalyst: phosphoPFKFB1 dimer [cytosol] [cytosol]
   Reactome R-HSA-70262, GO:0045820, GO:0004331, EC 3.1.3.46, PMID 7574501
   The fructose 2,6-bisphosphatase activity of cytosolic phosphofructokinase 2/fructose-2,6-bisphosphatase catalyzes the hydrolysis of fructose 2,6 bisphosphate to form fructose 6-phosphate. Fructose 2,6 bisphosphate is a key allosteric regulator of PFK1. In its absence the activity of PFK1 is reduced while fructose 1,6-bisphosphatase is activated, thus inhibiting glycolysis and favoring gluconeogenesis (Pilkis et al. 1995).
11. D-fructose 6-phosphate + ATP => D-fructose 1,6-bisphosphate + ADP: ATP [cytosol] [cytosol] + Fru(6)P [cytosol] [cytosol] => F1,6PP [cytosol] [cytosol] + ADP [cytosol] [cytosol]
   catalyst: PFK tetramer [cytosol] [cytosol]
   stimulators: AMP [cytosol] [cytosol], ADP [cytosol] [cytosol], D-Fructose 2,6-bisphosphate [cytosol] [cytosol]
   inhibitors: ATP [cytosol] [cytosol], CIT [cytosol] [cytosol]
   Reactome R-HSA-70467, GO:0003872, EC 2.7.1.11, PMID 8117307, PMID 7825568, PMID 6451249, PMID 6444721, PMID 2960695
   Cytosolic phosphofructokinase 1 catalyzes the reaction of fructose 6-phosphate and ATP to form fructose 1,6-bisphosphate and ADP. This reaction, irreversible under physiological conditions, is the rate limiting step of glycolysis. Phosphofructokinase 1 activity is allosterically regulated by ATP, citrate, and fructose 2,6-bisphosphate.Phosphofructokinase 1 is active as a tetramer (although higher order multimers, not annotated here, may form in vivo). Two isoforms of phosphofructokinase 1 monomer, L and M, are widely expressed in human tissues. Different tissues can contain different homotetramers or heterotetramers: L4 in liver, M4 in muscle, and all possible heterotetramers, L4, L3M, L2M2, LM3, and M4, in red blood cells, for example (Raben et al. 1995; Vora et al. 1980, 1987; Vora 1981)
12. Oxaloacetate + NADH + H+ <=> (S)-Malate + NAD+: NADH [mitochondrial matrix] [mitochondrial matrix] + H+ [mitochondrial matrix] [mitochondrial matrix] + OAA [mitochondrial matrix] [mitochondrial matrix] => NAD+ [mitochondrial matrix] [mitochondrial matrix] + MAL [mitochondrial matrix] [mitochondrial matrix]
   catalyst: MDH2 dimer [mitochondrial matrix] [mitochondrial matrix]
   Reactome R-HSA-71783, GO:0030060, EC 1.1.1.37, PMID 16740313, PMID 9792106
   Mitochondrial malate dehydrogenase catalyzes the reversible reaction of oxaloacetate and NADH + H+ to form malate and NAD+ (Luo et al. 2006). Unpublished crystallographic data indicate that the protein is a dimer (PDB 3E04).
13. 3-Phospho-D-glycerate <=> 2-Phospho-D-glycerate: 3PG [cytosol] [cytosol] => 2PG [cytosol] [cytosol]
   catalyst: PGAM dimers [cytosol] [cytosol]
   Reactome R-HSA-71654, GO:0004619, EC 5.4.2.1, PMID 2846554, PMID 4827367, PMID 15710582, PMID 8447317
   Cytosolic phosphoglycerate mutase catalyzes the reversible isomerisation of 3- and 2-phosphoglycerate. The active form of the enzyme is a dimer. There are two isoforms of this enzyme, PGAM1 (isoform B, widely expressed in non-muscle tissue) and PGAM2 (isoform M, expressed in muscle) (Blouquit et al. 1988; Omenn and Cheung 1974; Repiso et al. 2005; Tsujino et al. 1993).
14. Exchange of alpha-ketoglutarate (2-oxoglutarate) and malate across the inner mitochondrial membrane: 2OG [mitochondrial matrix] [mitochondrial matrix] + MAL [cytosol] [cytosol] => MAL [mitochondrial matrix] [mitochondrial matrix] + 2OG [cytosol] [cytosol]
   catalyst: SLC25A11 homodimer [mitochondrial inner membrane] [mitochondrial inner membrane]
   Reactome R-HSA-376851, GO:0015367, PMID 16920706, PMID 8597574, PMID 4687397
   The SLC25A11 transport protein in the inner mitochondrial membrane mediates the reversible exchange of mitochondrial alpha-ketoglutarate (2-oxoglutarate) and cytosolic malate. Qualitative evidence for this process comes from studies of the human protein (Kabe et al. 2006); kinetic details are inferred from studies of rat mitochondria under conditions in which only the one transport protein appears to be active (Sluse et al. 1973). The dimeric state of the transport protein is inferred from studies of its bovine homologue (Bisaccia et al. 1996).
15. G6PC2 hydrolyzes glucose 6-phosphate to form glucose and orthophosphate (islet): H2O [endoplasmic reticulum lumen] [endoplasmic reticulum lumen] + G6P [endoplasmic reticulum lumen] [endoplasmic reticulum lumen] => Pi [endoplasmic reticulum lumen] [endoplasmic reticulum lumen] + Glc [endoplasmic reticulum lumen] [endoplasmic reticulum lumen]
   catalyst: G6PC2 [endoplasmic reticulum membrane] [endoplasmic reticulum membrane]
   Reactome R-HSA-3266566, GO:0004346, EC 3.1.3.9, PMID 14722102
   Glucose-6-phosphatase 2 (G6PC2), associated with the endoplasmic reticulum membrane catalyzes the hydrolysis of glucose-6-phosphate to glucose and orthophosphate. This reaction is essentially irreversible. In the body, this enzyme is islet cells of the pancreas (Petrolonis et al. 2004).
16. oxaloacetate + GTP => phosphoenolpyruvate + GDP + CO2 [mitochondrial matrix]: OAA [mitochondrial matrix] [mitochondrial matrix] + GTP [mitochondrial matrix] [mitochondrial matrix] => GDP [mitochondrial matrix] [mitochondrial matrix] + CO2 [mitochondrial matrix] [mitochondrial matrix] + PEP [mitochondrial matrix] [mitochondrial matrix]
   catalyst: PCK2 [mitochondrial matrix] [mitochondrial matrix]
   Reactome R-HSA-372819, GO:0004613, EC 4.1.1.32, PMID 9657976, PMID 8645161
   PCK2 (phosphoenolcarboxykinase), located in the mitochondrial matrix, catalyzes the physiologically irreversible reaction of oxaloacetate and GTP to form phosphoenolpyruvate, GDP, and CO2 (Modaressi et al. 1996, 1998).
17. Dephosphorylation of phosphoPFKFB1 by PP2A complex: phosphoPFKFB1 dimer [cytosol] [cytosol] + 2 H2O [cytosol] [cytosol] => PFKFB1 dimer [cytosol] [cytosol] + 2 Pi [cytosol] [cytosol]
   catalyst: PP2A-ABdeltaC complex [cytosol] [cytosol]
   Reactome R-HSA-163750, GO:0045821, GO:0008195, EC 3.1.3.4
   At the beginning of this reaction, 1 molecule of 'pPF2K-Pase complex' is present. At the end of this reaction, 1 molecule of 'Orthophosphate', and 1 molecule of 'PF2K-Pase1 homodimer' are present. This reaction takes place in the 'cytosol' and is mediated by the 'phosphatidate phosphatase activity' of 'PP2A-ABdeltaC complex'.
18. malate [mitochondrial matrix] + orthophosphate [cytosol] <=> malate [cytosol] + orthophosphate [mitochondrial matrix]: Pi [cytosol] [cytosol] + MAL [mitochondrial matrix] [mitochondrial matrix] => Pi [mitochondrial matrix] [mitochondrial matrix] + MAL [cytosol] [cytosol]
   catalyst: SLC25A10 [mitochondrial inner membrane] [mitochondrial inner membrane]
   Reactome R-HSA-372843, GO:0005310, PMID 10585886
   SLC25A10, the mitochondrial dicarboxylate carrier protein in the inner mitochondrial membrane, mediates the reversible exchange of mitochondrial malate for cytosolic phosphate (Fiermonte et al. 1999).
19. G6PC3 hydrolyzes glucose 6-phosphate to form glucose and orthophosphate (ubiquitous): H2O [endoplasmic reticulum lumen] [endoplasmic reticulum lumen] + G6P [endoplasmic reticulum lumen] [endoplasmic reticulum lumen] => Pi [endoplasmic reticulum lumen] [endoplasmic reticulum lumen] + Glc [endoplasmic reticulum lumen] [endoplasmic reticulum lumen]
   catalyst: G6PC3 [endoplasmic reticulum membrane] [endoplasmic reticulum membrane]
   Reactome R-HSA-3262512, GO:0004346, EC 3.1.3.9, PMID 12965222, PMID 14718531, PMID 19118303
   Glucose-6-phosphatase 3 (G6PC3) associated with the endoplasmic reticulum membrane catalyzes the hydrolysis of glucose-6-phosphate to glucose and orthophosphate. This reaction is essentially irreversible (Guionie et al. 2003; Ghosh et al. 2004). In the body, this enzyme is ubiquitously expressed; mutations that inactivate it are associated with severe congenital neutropenia (but not with fasting hypoglycemia or lactic acidemia) (Boztug et al. 2009).